Nucleotide Salvage Pathway in Escherichia coli UTI89
Subsystem of iUTI89_1310, a genome-scale metabolic model of Escherichia coli UTI89. It holds 140 reactions and 77 genes.

1. 2',3'-cyclic-nucleotide phosphodiesterase (UMP) (periplasm), EC 3.1.4.16
   2',3'-Cyclic UMP + H2O -> 3 UMP + H+  (periplasm)
   Genes: cpdB
   Rhea 27879, 27881; KEGG R03538; MetaNetX MNXR94723

2. 3'-nucleotidase (UMP) (periplasm), EC 3.1.3.6
   3 UMP + H2O -> Phosphate + Uridine  (periplasm)
   Genes: cpdB
   Rhea 27891, 27890; KEGG R01877; MetaNetX MNXR94932

3. 2',3'-cyclic-nucleotide phosphodiesterase (CMP) (periplasm), EC 3.1.4.16
   2',3'-Cyclic CMP + H2O -> 3 CMP + H+  (periplasm)
   Genes: cpdB
   Rhea 27882, 27884; KEGG R03929; MetaNetX MNXR94724

4. 3'-nucleotidase (CMP) (periplasm), EC 3.1.3.6
   3 CMP + H2O -> Cytidine + Phosphate  (periplasm)
   Genes: cpdB
   Rhea 27895, 27897; KEGG R02370; MetaNetX MNXR94934

5. 2',3'-cyclic-nucleotide phosphodiesterase (AMP) (periplasm), EC 3.1.4.16
   2',3'-Cyclic AMP + H2O -> 3 AMP + H+  (periplasm)
   Genes: cpdB
   Rhea 27886, 27887; KEGG R03537; MetaNetX MNXR94722

6. 3'-nucleotidase (AMP) (periplasm), EC 3.1.3.6
   3 AMP + H2O -> Adenosine + Phosphate  (periplasm)
   Genes: cpdB
   Rhea 27901, 27899; KEGG R01562; MetaNetX MNXR94935

7. 2',3'-cyclic-nucleotide phosphodiesterase (GMP) (periplasm), EC 3.1.4.16
   2',3'-Cyclic GMP + H2O -> Guanosine 3 phosphate + H+  (periplasm)
   Genes: cpdB
   Rhea 27858, 27860; KEGG R05135; MetaNetX MNXR94725

8. 3'-nucleotidase (GMP) (periplasm), EC 3.1.3.6
   Guanosine 3 phosphate + H2O -> Guanosine + Phosphate  (periplasm)
   Genes: cpdB
   Rhea 27864, 27865; KEGG R02148; MetaNetX MNXR94936

9. ADPribose diphosphatase, EC 3.6.1.13
   ADPribose + H2O -> AMP + 2 H+ + Alpha-D-Ribose 5-phosphate  (cytosol)
   Genes: nudE or yqiE
   MetaNetX MNXR95480

10. Adenylate kinase, EC 2.7.4.3
   AMP + ATP <-> 2 ADP  (cytosol)
   Genes: adk
   Rhea 12975, 12973; KEGG R00127; MetaNetX MNXR95450

11. Adentylate kinase (GTP), EC 2.7.4.10, 2.7.4.4
   AMP + GTP <-> ADP + GDP  (cytosol)
   Genes: adk
   Rhea 29865, 29863; MetaNetX MNXR95452

12. Adenylate cyclase, EC 4.6.1.1
   ATP -> CAMP + Diphosphate  (cytosol)
   Genes: cyaA
   Rhea 15389, 15390; KEGG R00089; MetaNetX MNXR95444

13. 3',5'-cyclic-nucleotide phosphodiesterase, EC 3.1.4.53, 3.1.4.17
   CAMP + H2O -> AMP + H+  (cytosol)
   Genes: UTI89_C1702
   Rhea 25278, 25280; KEGG R00191; MetaNetX MNXR95886

14. AMP nucleosidase, EC 3.2.2.4
   AMP + H2O -> Adenine + Alpha-D-Ribose 5-phosphate  (cytosol)
   Genes: amn
   MetaNetX MNXR95827

15. Adenine phosphoribosyltransferase, EC 2.4.2.8, 2.4.2.7
   Adenine + 5-Phospho-alpha-D-ribose 1-diphosphate -> AMP + Diphosphate  (cytosol)
   Genes: apt
   Rhea 16610, 16612; KEGG R00190; MetaNetX MNXR95482

16. Adenine deaminase, EC 3.5.4.2
   Adenine + H2O + H+ -> Hypoxanthine + Ammonium  (cytosol)
   Genes: yicP
   Rhea 23690, 23689; KEGG R01244; MetaNetX MNXR95443

17. Hypoxanthine dehydrogenase, EC 1.17.1.4
   H2O + Hypoxanthine + NAD+ -> H+ + NADH + Xanthine  (cytosol)
   Genes: UTI89_C3251 and ygeT and UTI89_C3253
   Rhea 24671, 24672; KEGG R01768; MetaNetX MNXR100747

18. Purine-nucleoside phosphorylase (Xanthosine), EC 2.4.2.1, 2.4.2.-
   Phosphate + Xanthosine <-> Alpha-D-Ribose 1-phosphate + Xanthine  (cytosol)
   Genes: xapA
   Rhea 27639, 27638; KEGG R02297; MetaNetX MNXR103349

19. Purine-nucleoside phosphorylase (Adenosine), EC 2.4.2.1
   Adenosine + Phosphate <-> Adenine + Alpha-D-Ribose 1-phosphate  (cytosol)
   Genes: deoD
   Rhea 27644, 27645; KEGG R01561; MetaNetX MNXR103343

20. Purine-nucleoside phosphorylase (Deoxyadenosine), EC 2.4.2.1
   Deoxyadenosine + Phosphate <-> 2-Deoxy-D-ribose 1-phosphate + Adenine  (cytosol)
   Genes: deoD
   Rhea 27743, 27742; KEGG R02557; MetaNetX MNXR103344

21. Deoxyuridine phosphorylase, EC 2.4.2.3, 2.4.2.1, 2.4.2.4, 2.4.2.2
   Deoxyuridine + Phosphate <-> 2-Deoxy-D-ribose 1-phosphate + Uracil  (cytosol)
   Genes: deoA or deoD
   Rhea 22825, 22824; KEGG R02484; MetaNetX MNXR97818

22. Purine-nucleoside phosphorylase (Deoxyguanosine), EC 2.4.2.1, 2.4.2.4
   Deoxyguanosine + Phosphate <-> 2-Deoxy-D-ribose 1-phosphate + Guanine  (cytosol)
   Genes: xapA or deoD
   Rhea 27741, 27738; KEGG R01969; MetaNetX MNXR103346

23. Purine-nucleoside phosphorylase (Deoxyinosine), EC 2.4.2.1, 2.4.2.4
   Deoxyinosine + Phosphate <-> 2-Deoxy-D-ribose 1-phosphate + Hypoxanthine  (cytosol)
   Genes: xapA or deoD
   Rhea 27750, 27751; KEGG R02748; MetaNetX MNXR103348

24. Thymidine phosphorylase, EC 2.4.2.4, 2.4.2.2
   Phosphate + Thymidine <-> 2-Deoxy-D-ribose 1-phosphate + Thymine  (cytosol)
   Genes: deoA
   Rhea 16040, 16038; KEGG R01570; MetaNetX MNXR104887

25. Hypoxanthine phosphoribosyltransferase (Hypoxanthine), EC 2.4.2.8
   Hypoxanthine + 5-Phospho-alpha-D-ribose 1-diphosphate -> IMP + Diphosphate  (cytosol)
   Genes: gpt or hpt
   Rhea 17976, 17974; KEGG R01132; MetaNetX MNXR100752

26. 5'-nucleotidase (IMP), EC 3.1.3.5, 3.1.3.99
   H2O + IMP -> Inosine + Phosphate  (cytosol)
   Genes: surE
   Rhea 27721, 27718; KEGG R01126; MetaNetX MNXR102030

27. Inosine hydrolase, EC 3.2.2.8, 3.2.2.2, 3.2.2.1
   H2O + Inosine -> Hypoxanthine + D-Ribose  (cytosol)
   Genes: yaaF
   Rhea 16658, 16657; KEGG R01770; MetaNetX MNXR100844

28. Purine-nucleoside phosphorylase (Inosine), EC 2.4.2.15, 2.4.2.1
   Inosine + Phosphate <-> Hypoxanthine + Alpha-D-Ribose 1-phosphate  (cytosol)
   Genes: xapA or deoD
   Rhea 27649, 27647; KEGG R01863; MetaNetX MNXR103347

29. Purine-nucleoside phosphorylase (Guanosine), EC 2.4.2.15, 2.4.2.1
   Guanosine + Phosphate <-> Guanine + Alpha-D-Ribose 1-phosphate  (cytosol)
   Genes: xapA or deoD
   Rhea 13236, 13234; KEGG R02147; MetaNetX MNXR103345

30. Guanine deaminase, EC 3.5.4.3
   Guanine + H2O + H+ -> Ammonium + Xanthine  (cytosol)
   Genes: ygfP
   Rhea 14665, 14667; KEGG R01676; MetaNetX MNXR100464

31. Xanthine dehydrogenase, EC 1.17.1.4
   H2O + NAD+ + Xanthine -> H+ + NADH + Urate  (cytosol)
   Genes: UTI89_C3251 and ygeT and UTI89_C3253
   Rhea 16669, 16670; KEGG R02103; MetaNetX MNXR105225

32. Xanthine phosphoribosyltransferase, EC 2.4.2.8, 2.4.2.22
   5-Phospho-alpha-D-ribose 1-diphosphate + Xanthine -> Diphosphate + Xanthosine 5'-phosphate  (cytosol)
   Genes: gpt
   Rhea 10800, 10803; KEGG R02142; MetaNetX MNXR105243

33. 5'-nucleotidase (XMP), EC 3.1.3.5
   H2O + Xanthosine 5'-phosphate -> Phosphate + Xanthosine  (cytosol)
   Genes: surE
   Rhea 28532, 28530; KEGG R02719; MetaNetX MNXR102029

34. Xanthosine hydrolase, EC 3.2.2.1
   H2O + Xanthosine -> D-Ribose + Xanthine  (cytosol)
   Genes: yaaF
   Rhea 27994, 27995; KEGG R02143; MetaNetX MNXR105245

35. Guanine phosphoribosyltransferase, EC 2.4.2.8, 2.4.2.7, 2.4.2.22
   Guanine + 5-Phospho-alpha-D-ribose 1-diphosphate -> GMP + Diphosphate  (cytosol)
   Genes: gpt or hpt
   Rhea 25427, 25426; KEGG R01229; MetaNetX MNXR100409

36. Guanylate kinase (GMP:ATP), EC 2.7.4.8
   ATP + GMP <-> ADP + GDP  (cytosol)
   Genes: gmk
   Rhea 20783, 20782; KEGG R00332; MetaNetX MNXR100144

37. 5'-nucleotidase (GMP), EC 3.1.3.5
   GMP + H2O -> Guanosine + Phosphate  (cytosol)
   Genes: surE
   Rhea 27715, 27716; KEGG R01227; MetaNetX MNXR100381

38. Guanosine kinase, EC 2.7.1.73
   ATP + Guanosine -> ADP + GMP + H+  (cytosol)
   Genes: gsk
   Rhea 27711, 27710; KEGG R01228; MetaNetX MNXR100432

39. Pyrimidine-nucleoside phosphorylase (uracil), EC 2.4.2.3, 2.4.2.2
   Phosphate + Uridine <-> Alpha-D-Ribose 1-phosphate + Uracil  (cytosol)
   Genes: udp
   Rhea 24391, 24388; KEGG R01876; MetaNetX MNXR103377

40. Dihydrouracil dehydrogenase (NAD), EC 1.3.1.1
   5,6-dihydrouracil + NAD+ <-> H+ + NADH + Uracil  (cytosol)
   Genes: yeiA and yeiT
   Rhea 20189, 20192; KEGG R00977; MetaNetX MNXR97816

41. Pyrimidine oxygenase
   H+ + NADH + O2 + Uracil -> NAD+ + Ureidoacrylate peracid  (cytosol)
   Genes: ycdM and nmoB
   MetaNetX MNXR103383

42. Peroxyureidoacrylate hydrolase, EC 3.5.1.110
   H2O + Ureidoacrylate peracid -> Carbamate + H+ + Peroxyaminoacrylate  (cytosol)
   Genes: ycdL
   Rhea 31592, 31594; KEGG R09947; MetaNetX MNXR105143

43. Carbamate deaminase, EC 4.2.1.104, 3.5.1.110
   Carbamate + 2 H+ -> CO2 + Ammonium  (cytosol)
   Genes: none (spontaneous)
   Rhea 15652, 15651; KEGG R07316; MetaNetX MNXR96481

44. Peroxyaminoacrylate reductase
   NADH + Peroxyaminoacrylate -> 3-Aminoacrylate + H2O + NAD+  (cytosol)
   Genes: ycdK
   MetaNetX MNXR103056

45. 3-aminoacrylate hydrolase, EC 3.5.1.-
   3-Aminoacrylate + H2O + H+ -> Malonate semialdehyde + Ammonium  (cytosol)
   Genes: ycdJ
   Rhea 34948, 34947; KEGG R09983; MetaNetX MNXR94854

46. Malonic semialdehyde reductase, EC 1.1.1.298, 1.1.1.-
   H+ + Malonate semialdehyde + NADPH -> 3-Hydroxypropanoate + NADP+  (cytosol)
   Genes: UTI89_C1071 or ydfG
   Rhea 26439, 26438; KEGG R09289; MetaNetX MNXR101737

47. Uracil phosphoribosyltransferase, EC 2.4.2.9
   5-Phospho-alpha-D-ribose 1-diphosphate + Uracil -> Diphosphate + UMP  (cytosol)
   Genes: upp
   Rhea 13018, 13019; KEGG R00966; MetaNetX MNXR105142

48. 5'-nucleotidase (UMP), EC 3.1.3.5
   H2O + UMP -> Phosphate + Uridine  (cytosol)
   Genes: surE or yjjG
   Rhea 29362, 29360; KEGG R00963; MetaNetX MNXR102032

49. Uridine kinase (GTP:Uridine), EC 2.7.1.48
   GTP + Uridine -> GDP + H+ + UMP  (cytosol)
   Genes: udk
   Rhea 27650, 27651; KEGG R00968; MetaNetX MNXR105163

50. UMP kinase, EC 2.7.4.4, 2.7.4.22, 2.7.4.14
   ATP + UMP <-> ADP + UDP  (cytosol)
   Genes: cmk or pyrH
   Rhea 24400, 24402; KEGG R00158; MetaNetX MNXR105118

51. Insosine kinase, EC 2.7.1.73
   ATP + Inosine -> ADP + H+ + IMP  (cytosol)
   Genes: gsk
   Rhea 21142, 21143; KEGG R01131; MetaNetX MNXR100845

52. Ap4A synthetase, EC 2.7.7
   2 ATP + H+ -> P1,P4-Bis(5'-adenosyl) tetraphosphate + Diphosphate  (cytosol)
   Genes: lysS
   Rhea 34936, 34935; MetaNetX MNXR95858

53. Ap4A hydrolase, EC 3.6.1.41
   P1,P4-Bis(5'-adenosyl) tetraphosphate + H2O -> 2 ADP + 2 H+  (cytosol)
   Genes: apaH
   Rhea 24254, 24253; KEGG R00125; MetaNetX MNXR95856

54. Ap5A hydrolase, EC 3.6.1.61
   P1,P5-Bis(5'-adenosyl) pentaphosphate + H2O -> ADP + ATP + 2 H+  (cytosol)
   Genes: apaH
   Rhea 30528, 30530; KEGG R09880; MetaNetX MNXR95859

55. ATP amine hydrolysis (spontaneous), EC 3.5.4.17, 3.5.4.18
   ATP + H2O + H+ -> ITP + Ammonium  (cytosol)
   Genes: none (spontaneous)
   Rhea 13038, 13040; KEGG R00088; MetaNetX MNXR96130

56. Adentylate kinase (ITP)
   AMP + ITP <-> ADP + IDP  (cytosol)
   Genes: adk
   Rhea 29868, 29870; MetaNetX MNXR95453

57. Nucleoside-triphosphatase (ITP), EC 3.6.1.5
   H2O + ITP -> H+ + IDP + Phosphate  (cytosol)
   Genes: yjeQ or yjjX
   Rhea 28331, 28332; KEGG R00719; MetaNetX MNXR100892

58. Nucleoside triphosphate pyrophosphorylase (itp), EC 3.6.1.8, 3.6.1.-, 3.6.1.9
   H2O + ITP -> H+ + IMP + Diphosphate  (cytosol)
   Genes: yggV
   Rhea 29399, 29402; KEGG R00720; MetaNetX MNXR102056

59. CMP nucleosidase, EC 3.2.2.10
   CMP + H2O -> Cytosine + Alpha-D-Ribose 5-phosphate  (cytosol)
   MetaNetX MNXR96804

60. Cytosine deaminase, EC 3.5.4.1
   Cytosine + H2O + H+ -> Ammonium + Uracil  (cytosol)
   Genes: codA
   Rhea 20605, 20606; KEGG R00974; MetaNetX MNXR96927

61. Cytidylate kinase (CMP), EC 2.7.4.25, 2.7.4.14
   ATP + CMP <-> ADP + CDP  (cytosol)
   Genes: cmk
   Rhea 11603, 11601; KEGG R00512; MetaNetX MNXR97047

62. Nucleoside-diphosphate kinase (ATP:CDP), EC 2.7.4.6
   ATP + CDP <-> ADP + CTP  (cytosol)
   Genes: ndk or adk
   Rhea 25240, 25239; KEGG R00570; MetaNetX MNXR101936

63. Nucleoside-triphosphatase (CTP), EC 3.6.1.5, 3.6.1.15
   CTP + H2O -> CDP + H+ + Phosphate  (cytosol)
   Genes: yjeQ
   Rhea 29389, 29387; KEGG R00569; MetaNetX MNXR102045

64. Ribonucleoside-diphosphate reductase (CDP), EC 1.17.4.1
   CDP + Reduced thioredoxin -> DCDP + H2O + Oxidized thioredoxin  (cytosol)
   Genes: ((nrdA and nrdB) and trxA) or ((nrdA and nrdB) and trxC)
   KEGG R02024; MetaNetX MNXR104064

65. Cytidylate kinase (dCMP), EC 2.7.4.13, 2.7.4.14, 2.7.4.25
   ATP + DCMP <-> ADP + DCDP  (cytosol)
   Genes: cmk
   Rhea 25096, 25094; KEGG R01665; MetaNetX MNXR97053

66. Nucleoside-diphosphate kinase (ATP:dCDP), EC 2.7.4.6
   ATP + DCDP <-> ADP + DCTP  (cytosol)
   Genes: adk or ndk
   Rhea 27678, 27681; KEGG R02326; MetaNetX MNXR101939

67. DCTP deaminase, EC 3.5.4.13
   DCTP + H2O + H+ -> DUTP + Ammonium  (cytosol)
   Genes: dcd
   Rhea 22683, 22681; KEGG R02325; MetaNetX MNXR97201

68. DUTP diphosphatase, EC 3.6.1.-, 3.6.1.23, 3.6.1.9
   DUTP + H2O -> DUMP + H+ + Diphosphate  (cytosol)
   Genes: dut or yfaO
   Rhea 10251, 10249; KEGG R02100; MetaNetX MNXR97822

69. 5'-nucleotidase (dUMP), EC 3.1.3.5, 3.1.3.89
   DUMP + H2O -> Deoxyuridine + Phosphate  (cytosol)
   Genes: yfbR or surE or yjjG
   Rhea 29358, 29355; KEGG R02102; MetaNetX MNXR102028

70. Deoxyuridine kinase (ATP:Deoxyuridine), EC 2.7.1.145, 2.7.1.21
   ATP + Deoxyuridine -> ADP + DUMP + H+  (cytosol)
   Genes: tdk
   Rhea 28209, 28206; KEGG R02099; MetaNetX MNXR97817

71. Thymidylate synthase, EC 2.1.1.45
   DUMP + 5,10-Methylenetetrahydrofolate -> 7,8-Dihydrofolate + DTMP  (cytosol)
   Genes: thyA
   Rhea 12106, 12104; KEGG R02101; MetaNetX MNXR104889

72. DTMP kinase, EC 2.7.4.13, 2.7.4.12, 2.7.4.9
   ATP + DTMP <-> ADP + DTDP  (cytosol)
   Genes: tmk
   Rhea 13520, 13518; KEGG R02094; MetaNetX MNXR97804

73. Nucleoside-diphosphate kinase (ATP:dTDP), EC 2.7.4.6
   ATP + DTDP <-> ADP + DTTP  (cytosol)
   Genes: adk or ndk
   Rhea 27682, 27684; KEGG R02093; MetaNetX MNXR101937

74. Nucleoside triphosphate pyrophosphorylase (dttp), EC 3.6.1.19, 3.6.1.9
   DTTP + H2O -> DTMP + H+ + Diphosphate  (cytosol)
   Genes: mazG or yfaO
   Rhea 28537, 28534; KEGG R11323; MetaNetX MNXR97809

75. 5'-nucleotidase (dTMP), EC 3.1.3.35, 3.1.3.89, 3.1.3.5
   DTMP + H2O -> Phosphate + Thymidine  (cytosol)
   Genes: yfbR or surE or yjjG
   Rhea 11081, 11083; KEGG R01569; MetaNetX MNXR102035

76. Thymidine kinase (ATP:thymidine), EC 2.7.1.145, 2.7.1.21
   ATP + Thymidine -> ADP + DTMP + H+  (cytosol)
   Genes: tdk
   Rhea 19130, 19132; KEGG R01567; MetaNetX MNXR104885

77. Uridylate kinase (dUMP), EC 2.7.4.13, 2.7.4.4, 2.7.4.9
   ATP + DUMP <-> ADP + DUDP  (cytosol)
   Genes: pyrH
   Rhea 30658, 30655; KEGG R02098; MetaNetX MNXR105160

78. Nucleoside-diphosphate kinase (ATP:dUDP), EC 2.7.4.6
   ATP + DUDP <-> ADP + DUTP  (cytosol)
   Genes: ndk or adk
   Rhea 28584, 28583; KEGG R02331; MetaNetX MNXR101938

79. Nucleoside triphosphate pyrophosphorylase (dctp), EC 3.6.1.9, 3.6.1.12, 3.6.1.65
   DCTP + H2O -> DCMP + H+ + Diphosphate  (cytosol)
   Genes: mazG or yfaO or ynjG
   Rhea 22637, 22636; KEGG R01668; MetaNetX MNXR97203

80. 5'-nucleotidase (dCMP), EC 3.1.3.5, 3.1.3.89
   DCMP + H2O -> Deoxycytidine + Phosphate  (cytosol)
   Genes: surE or yfbR
   Rhea 29364, 29365; KEGG R01664; MetaNetX MNXR102033

81. Deoxycytidine deaminase, EC 3.5.4.5
   Deoxycytidine + H2O + H+ -> Deoxyuridine + Ammonium  (cytosol)
   Genes: cdd
   Rhea 13436, 13434; KEGG R02485; MetaNetX MNXR97207

82. Ribonucleoside-diphosphate reductase (CDP) (glutaredoxin)
   CDP + Glutaredoxin (reduced) -> DCDP + Glutaredoxin (oxidized) + H2O  (cytosol)
   Genes: (grxA and (nrdE and nrdF)) or (grxC and (nrdE and nrdF)) or (ydhD and (nrdE and nrdF)) or (grxB and (nrdE and nrdF))
   MetaNetX MNXR104065

83. Nucleoside triphosphate pyrophosphorylase (ctp), EC 3.6.1.8, 3.6.1.9, 3.6.1.65
   CTP + H2O -> CMP + H+ + Diphosphate  (cytosol)
   Genes: ynjG or mazG
   Rhea 27765, 27763; KEGG R00515; MetaNetX MNXR102053

84. Ribonucleoside-triphosphate reductase (CTP) (flavodoxin)
   CTP + 2 Flavodoxin reduced + 2 H+ -> DCTP + 2 Flavodoxin semi oxidized + H2O  (cytosol)
   Genes: (fldA and fpr and nrdD and nrdG) or (fldB and fpr and nrdD and nrdG) or (fldA and nrdD) or (fldB and nrdD)
   MetaNetX MNXR104078

85. Gp4G hydrolase
   P1,P4-Bis(5'-guanosyl) tetraphosphate + H2O -> 2 GDP + 2 H+  (cytosol)
   Genes: apaH
   Rhea 30204, 30205; MetaNetX MNXR100398

86. GTP amine hydrolysis (spontaneous)
   GTP + H2O + H+ -> Ammonium + XTP  (cytosol)
   Genes: none (spontaneous)
   MetaNetX MNXR100459

87. Nucleoside-triphosphatase (XTP), EC 3.6.1
   H2O + XTP -> H+ + Phosphate + XDP  (cytosol)
   Genes: yjjX
   Rhea 28406, 28409; MetaNetX MNXR102041

88. Nucleoside triphosphate pyrophosphorylase (xtp), EC 3.6.1.66, 3.6.1.-
   H2O + XTP -> H+ + Diphosphate + Xanthosine 5'-phosphate  (cytosol)
   Genes: yggV
   Rhea 28613, 28610; KEGG R02720; MetaNetX MNXR102051

89. Guanylate cyclase, EC 4.6.1.2, 4.6.1.1
   GTP -> 3',5'-Cyclic GMP + Diphosphate  (cytosol)
   Rhea 13668, 13667; KEGG R00434; MetaNetX MNXR100463

90. 3',5'-cyclic-nucleotide phosphodiesterase, EC 3.1.4.35, 3.1.4.17
   3',5'-Cyclic GMP + H2O -> GMP + H+  (cytosol)
   Genes: UTI89_C1702
   Rhea 16957, 16958; KEGG R01234; MetaNetX MNXR100078

91. Nucleoside-diphosphate kinase (ATP:UDP), EC 2.7.4.6
   ATP + UDP <-> ADP + UTP  (cytosol)
   Genes: adk or ndk
   Rhea 25101, 25098; KEGG R00156; MetaNetX MNXR101935

92. Nucleoside triphosphate pyrophosphorylase (utp), EC 3.6.1.8, 3.6.1.9
   H2O + UTP -> H+ + Diphosphate + UMP  (cytosol)
   Genes: mazG
   Rhea 29397, 29398; KEGG R00662; MetaNetX MNXR102055

93. Ribonucleoside-triphosphate reductase (UTP) (flavodoxin)
   2 Flavodoxin reduced + 2 H+ + UTP -> DUTP + 2 Flavodoxin semi oxidized + H2O  (cytosol)
   Genes: (fldA and fpr and nrdD and nrdG) or (fldB and fpr and nrdD and nrdG) or (fldA and nrdD) or (fldB and nrdD)
   MetaNetX MNXR104081

94. Nicotinate-nucleotide adenylyltransferase, EC 2.7.7.18, 2.7.7.1
   ATP + H+ + Nicotinate D-ribonucleotide <-> Deamino-NAD+ + Diphosphate  (cytosol)
   Genes: ybeN
   Rhea 22863, 22861; KEGG R03005; MetaNetX MNXR101978

95. 5'-nucleotidase (UMP), EC 3.1.3.5
   H2O + UMP -> Phosphate + Uridine  (periplasm)
   Genes: ushA or aphA
   Rhea 29362, 29360; KEGG R00963; MetaNetX MNXR102032

96. 5'-nucleotidase (dCMP), EC 3.1.3.5, 3.1.3.89
   DCMP + H2O -> Deoxycytidine + Phosphate  (periplasm)
   Genes: ushA or aphA
   Rhea 29364, 29365; KEGG R01664; MetaNetX MNXR102033

97. 5'-nucleotidase (CMP), EC 3.1.3.5, 3.1.3.91
   CMP + H2O -> Cytidine + Phosphate  (cytosol)
   Genes: surE
   Rhea 29370, 29368; KEGG R00511; MetaNetX MNXR102034

98. Cytidine deaminase, EC 3.5.4.5
   Cytidine + H2O + H+ -> Ammonium + Uridine  (cytosol)
   Genes: cdd
   Rhea 16069, 16070; KEGG R01878; MetaNetX MNXR97039

99. Cytidine kinase (GTP), EC 2.7.1.48, 2.7.1.213
   Cytidine + GTP -> CMP + GDP + H+  (cytosol)
   Genes: udk
   Rhea 28165, 28164; KEGG R00517; MetaNetX MNXR97042

100. 5'-nucleotidase (CMP), EC 3.1.3.5, 3.1.3.91
   CMP + H2O -> Cytidine + Phosphate  (periplasm)
   Genes: ushA or aphA
   Rhea 29370, 29368; KEGG R00511; MetaNetX MNXR102034

101. 5'-nucleotidase (dTMP), EC 3.1.3.35, 3.1.3.89, 3.1.3.5
   DTMP + H2O -> Phosphate + Thymidine  (periplasm)
   Genes: ushA or aphA
   Rhea 11081, 11083; KEGG R01569; MetaNetX MNXR102035

102. 5'-nucleotidase (dAMP), EC 3.1.3.5, 3.1.3.89
   DAMP + H2O -> Deoxyadenosine + Phosphate  (periplasm)
   Genes: ushA or aphA
   Rhea 29371, 29374; KEGG R02088; MetaNetX MNXR102036

103. 5'-nucleotidase (XMP), EC 3.1.3.5
   H2O + Xanthosine 5'-phosphate -> Phosphate + Xanthosine  (periplasm)
   Genes: ushA or aphA
   Rhea 28532, 28530; KEGG R02719; MetaNetX MNXR102029

104. 5'-nucleotidase (AMP), EC 3.1.3.5
   AMP + H2O -> Adenosine + Phosphate  (cytosol)
   Genes: surE
   Rhea 29376, 29378; KEGG R00183; MetaNetX MNXR102037

105. Adenosine kinase, EC 2.7.1.74, 2.7.1.20
   Adenosine + ATP -> ADP + AMP + H+  (cytosol)
   Genes: adk
   Rhea 20827, 20824; KEGG R00185; MetaNetX MNXR95456

106. Adenosine deaminase, EC 3.5.4.4
   Adenosine + H2O + H+ -> Inosine + Ammonium  (cytosol)
   Genes: add
   Rhea 24411, 24408; KEGG R01560; MetaNetX MNXR95432

107. 5'-nucleotidase (AMP), EC 3.1.3.5
   AMP + H2O -> Adenosine + Phosphate  (periplasm)
   Genes: ushA or aphA
   Rhea 29376, 29378; KEGG R00183; MetaNetX MNXR102037

108. 5'-nucleotidase (dGMP), EC 3.1.3.5, 3.1.3.89
   DGMP + H2O -> Deoxyguanosine + Phosphate  (periplasm)
   Genes: ushA or aphA
   Rhea 29382, 29380; KEGG R01968; MetaNetX MNXR102038

109. 5'-nucleotidase (IMP), EC 3.1.3.5, 3.1.3.99
   H2O + IMP -> Inosine + Phosphate  (periplasm)
   Genes: ushA or aphA
   Rhea 27721, 27718; KEGG R01126; MetaNetX MNXR102030

110. 5'-nucleotidase (GMP), EC 3.1.3.5
   GMP + H2O -> Guanosine + Phosphate  (periplasm)
   Genes: ushA or aphA
   Rhea 27715, 27716; KEGG R01227; MetaNetX MNXR100381

111. 5'-nucleotidase (dIMP) (periplasm)
   DIMP C10H12N4O7P + H2O -> Deoxyinosine + Phosphate  (periplasm)
   Genes: ushA or aphA
   Rhea 29386, 29384; MetaNetX MNXR102031

112. 5'-nucleotidase (dUMP), EC 3.1.3.5, 3.1.3.89
   DUMP + H2O -> Deoxyuridine + Phosphate  (periplasm)
   Genes: ushA or aphA
   Rhea 29358, 29355; KEGG R02102; MetaNetX MNXR102028

113. Nucleoside-triphosphatase (GTP), EC 3.6.1.5, 3.6.5.5, 3.6.1.15, 3.6.5.3, 3.6.5.1, 3.6.5.2, 3.6.5.6, 3.6.5.4
   GTP + H2O -> GDP + H+ + Phosphate  (cytosol)
   Genes: yjeQ
   Rhea 19669, 19671; KEGG R00335; MetaNetX MNXR102043

114. Nucleoside-triphosphatase (GTP) (periplasm), EC 3.6.1.5, 3.6.5.5, 3.6.1.15, 3.6.5.3, 3.6.5.1, 3.6.5.2, 3.6.5.6, 3.6.5.4
   GTP + H2O -> GDP + H+ + Phosphate  (periplasm)
   Genes: appA
   Rhea 19669, 19671; KEGG R00335; MetaNetX MNXR102043

115. Nucleoside triphosphate pyrophosphorylase (gtp), EC 3.6.1.8, 3.6.1.-, 3.6.1.9
   GTP + H2O -> GMP + H+ + Diphosphate  (cytosol)
   Genes: mutT or mazG
   Rhea 29391, 29392; KEGG R00426; MetaNetX MNXR102052

116. Nucleoside triphosphate pyrophosphorylase (atp), EC 3.6.1.8, 3.6.1.9
   ATP + H2O -> AMP + H+ + Diphosphate  (cytosol)
   Genes: mazG
   Rhea 14248, 14247; KEGG R00087; MetaNetX MNXR102054

117. Nucleoside triphosphate tripolyhydrolase
   GTP + H2O -> Guanosine + Inorganic triphosphate  (cytosol)
   Genes: dgt
   Rhea 30562, 30559; MetaNetX MNXR102058

118. Nucleoside-diphosphate kinase (ATP:GDP), EC 2.7.4.6
   ATP + GDP <-> ADP + GTP  (cytosol)
   Genes: adk or ndk
   Rhea 27689, 27686; KEGG R00330; MetaNetX MNXR96119

119. Ribonucleoside-diphosphate reductase (ADP), EC 1.17.4.1
   ADP + Reduced thioredoxin -> DADP + H2O + Oxidized thioredoxin  (cytosol)
   Genes: ((nrdA and nrdB) and trxC) or ((nrdA and nrdB) and trxA)
   KEGG R02017; MetaNetX MNXR104060

120. Deoxyadenylate kinase, EC 2.7.4.11, 2.7.4.13, 2.7.4.3
   ATP + DAMP <-> ADP + DADP  (cytosol)
   Genes: adk
   Rhea 23100, 23103; KEGG R01547; MetaNetX MNXR96117

121. Nucleoside-diphosphate kinase (ATP:dADP), EC 2.7.4.6
   ATP + DADP <-> ADP + DATP  (cytosol)
   Genes: adk or ndk
   Rhea 27675, 27674; KEGG R01137; MetaNetX MNXR101940

122. DATP amine hydrolysis (spontaneous)
   DATP + H2O + H+ -> DITP(4-) + Ammonium  (cytosol)
   Genes: none (spontaneous)
   MetaNetX MNXR97174

123. Nucleoside-triphosphatase (dITP)
   DITP(4-) + H2O -> DIDP; 2'-deoxyinosine-5'-diphosphate(3-) + H+ + Phosphate  (cytosol)
   Genes: yjjX
   Rhea 30862, 30860; MetaNetX MNXR102040

124. Nucleoside triphosphate pyrophosphorylase (ditp), EC 3.6.1.66, 3.6.1.-
   DITP(4-) + H2O -> DIMP C10H12N4O7P + H+ + Diphosphate  (cytosol)
   Genes: yggV
   Rhea 28343, 28342; KEGG R03531; MetaNetX MNXR102050

125. 5'-nucleotidase (dIMP)
   DIMP C10H12N4O7P + H2O -> Deoxyinosine + Phosphate  (cytosol)
   Genes: yfbR or surE
   Rhea 29386, 29384; MetaNetX MNXR102031

126. Nucleoside triphosphate pyrophosphorylase (datp), EC 3.6.1.19, 3.6.1.9
   DATP + H2O -> DAMP + H+ + Diphosphate  (cytosol)
   Genes: mazG or ntpA
   Rhea 28336, 28337; MetaNetX MNXR97173

127. 5'-nucleotidase (dAMP), EC 3.1.3.5, 3.1.3.89
   DAMP + H2O -> Deoxyadenosine + Phosphate  (cytosol)
   Genes: yfbR or surE
   Rhea 29371, 29374; KEGG R02088; MetaNetX MNXR102036

128. Deoxyadenosine deaminase, EC 3.5.4.4
   Deoxyadenosine + H2O + H+ -> Deoxyinosine + Ammonium  (cytosol)
   Genes: add
   Rhea 28193, 28190; KEGG R02556; MetaNetX MNXR97076

129. Ribonucleoside-diphosphate reductase (ADP) (glutaredoxin)
   ADP + Glutaredoxin (reduced) -> DADP + Glutaredoxin (oxidized) + H2O  (cytosol)
   Genes: (grxB and (nrdE and nrdF)) or (grxC and (nrdE and nrdF)) or (ydhD and (nrdE and nrdF)) or (grxA and (nrdE and nrdF))
   MetaNetX MNXR104061

130. Ribonucleoside-diphosphate reductase (GDP), EC 1.17.4.1
   GDP + Reduced thioredoxin -> DGDP + H2O + Oxidized thioredoxin  (cytosol)
   Genes: ((nrdA and nrdB) and trxA) or ((nrdA and nrdB) and trxC)
   KEGG R02019; MetaNetX MNXR104062

131. Deoxyguanylate kinase (dGMP:ATP), EC 2.7.4.13, 2.7.4.12, 2.7.4.8
   ATP + DGMP <-> ADP + DGDP  (cytosol)
   Genes: gmk
   Rhea 12697, 12699; KEGG R02090; MetaNetX MNXR97320

132. Nucleoside-diphosphate kinase (ATP:dGDP), EC 2.7.4.6
   ATP + DGDP <-> ADP + DGTP  (cytosol)
   Genes: adk or ndk
   Rhea 27692, 27690; KEGG R01857; MetaNetX MNXR96118

133. Nucleoside triphosphate pyrophosphorylase (dgtp), EC 3.6.1.-, 3.6.1.19, 3.6.1.9
   DGTP + H2O -> DGMP + H+ + Diphosphate  (cytosol)
   Genes: mutT or mazG
   Rhea 28364, 28363; KEGG R01855; MetaNetX MNXR102049

134. 5'-nucleotidase (dGMP), EC 3.1.3.5, 3.1.3.89
   DGMP + H2O -> Deoxyguanosine + Phosphate  (cytosol)
   Genes: yfbR or surE
   Rhea 29382, 29380; KEGG R01968; MetaNetX MNXR102038

135. Nucleoside triphosphate tripolyhydrolase, EC 3.1.5.1
   DGTP + H2O -> Deoxyguanosine + Inorganic triphosphate  (cytosol)
   Genes: dgt
   Rhea 15196, 15195; KEGG R01856; MetaNetX MNXR102057

136. Ribonucleoside-diphosphate reductase (GDP) (glutaredoxin)
   GDP + Glutaredoxin (reduced) -> DGDP + Glutaredoxin (oxidized) + H2O  (cytosol)
   Genes: (grxA and (nrdE and nrdF)) or (grxC and (nrdE and nrdF)) or (grxB and (nrdE and nrdF)) or (ydhD and (nrdE and nrdF))
   MetaNetX MNXR104063

137. Ribonucleoside-diphosphate reductase (UDP), EC 1.17.4.1
   Reduced thioredoxin + UDP -> DUDP + H2O + Oxidized thioredoxin  (cytosol)
   Genes: ((nrdA and nrdB) and trxA) or ((nrdA and nrdB) and trxC)
   KEGG R02018; MetaNetX MNXR104066

138. Ribonucleoside-diphosphate reductase (UDP) (glutaredoxin)
   Glutaredoxin (reduced) + UDP -> DUDP + Glutaredoxin (oxidized) + H2O  (cytosol)
   Genes: (grxA and (nrdE and nrdF)) or (grxB and (nrdE and nrdF)) or (grxC and (nrdE and nrdF)) or (ydhD and (nrdE and nrdF))
   MetaNetX MNXR104067

139. Ribonucleoside-triphosphate reductase (ATP) (flavodoxin)
   ATP + 2 Flavodoxin reduced + 2 H+ -> DATP + 2 Flavodoxin semi oxidized + H2O  (cytosol)
   Genes: (fldA and fpr and nrdD and nrdG) or (fldB and fpr and nrdD and nrdG) or (fldA and nrdD) or (fldB and nrdD)
   MetaNetX MNXR104072

140. Ribonucleoside-triphosphate reductase (GTP) (flavodoxin)
   2 Flavodoxin reduced + GTP + 2 H+ -> DGTP + 2 Flavodoxin semi oxidized + H2O  (cytosol)
   Genes: (fldA and fpr and nrdD and nrdG) or (fldB and fpr and nrdD and nrdG) or (fldA and nrdD) or (fldB and nrdD)
   MetaNetX MNXR104075

Genes: cpdB, ycdJ, adk, nudE, yqiE, apt, add, yicP, cyaA, amn, apaH, lysS, cdd, udk, cmk, dcd, gmk, tmk, yeiA, yeiT, tdk, deoA, deoD, dut, yfaO, codA, ygfP, gpt, hpt, gsk, UTI89_C3251, ygeT, UTI89_C3253, yaaF, UTI89_C1071, ydfG, ndk, ybeN, ushA, aphA, surE, yfbR, yjjG, yjeQ, yjjX, appA, mutT, mazG, yggV, ynjG, ntpA, dgt, UTI89_C1702, ycdK, xapA, fldA, fpr, nrdD, nrdG, fldB, nrdA, nrdB, trxC, trxA, udp, ycdM, nmoB, grxB, nrdE, nrdF, grxC, ydhD, grxA, thyA, pyrH, upp, ycdL